Organism: Homo sapiens

Regulation collected from pathway and interaction resources:
ATM (Serine-protein kinase ATM) acts on [this gene product] [SPIKE; PMID 17525332]
SRC (Proto-oncogene tyrosine-protein kinase Src) acts on [this gene product] [PhosphoSite, Sparser, iPTMnet; PMID 18988627]
Phosphorylation at Tyr16 by SRC [PhosphoSite, Sparser; PMID 18988627]
Phosphorylation at Tyr81 by SRC [PhosphoSite]
Phosphorylation at Tyr434 by SRC [PhosphoSite]
Phosphorylation at Tyr500 by SRC [PhosphoSite]
Phosphorylation at Tyr905 by SRC [PhosphoSite]
Phosphorylation at Tyr971 by SRC [PhosphoSite]
Binding partners, no direction known: ATN1 [HPRD, SPIKE; PMID 16713569]; CEP70 [HINT, HuRI, IntAct; PMID 26871637, 32296183]; CPSF7 [HINT, HuRI, IntAct; PMID 26871637, 32296183]; DDX17 [HINT, HuRI, IntAct; PMID 26871637, 30217970, 34133714, 32296183]; DHX15 [HINT, IntAct, Lit-BM-17; PMID 29021621, 22365833]; PRDM14 [HINT, HuRI, IntAct; PMID 26871637, 32296183]; PTBP1 [HINT, IntAct; PMID 26871637, 34133714, 22365833]; PTBP2 [HINT, HPRD, SPIKE; PMID 26871637, 34133714, 16189514, 16713569]; [this gene product] [HINT, Lit-BM-17; PMID 36949045, 22365833]; [this gene product] [HINT, Lit-BM-17; PMID 36949045, 22365833]; SF3B4 [HINT, HuRI, IntAct, Lit-BM-17; PMID 26871637, 22365833, 32296183]; SNU13 [HPRD, SPIKE; PMID 16169070, 16713569]; THAP1 [HINT, HuRI, IntAct; PMID 26871637, 32296183]; U2AF2 [HINT, IntAct, Lit-BM-17; PMID 35271311, 22365833]; UBQLN4 [HPRD, SPIKE; PMID 16713569]

Intercellular roles and location: intracellular

Target: RBM10
Identifier: P98175
Protein name: RNA-binding protein 10